Enzyme: 1,3,7-trimethyluric acid 5-monooxygenase
EC 1.14.13.212
Class: Oxidoreductases > Acting on paired donors, with incorporation or reduction of molecular oxygen > With NADH or NADPH as one donor, and incorporation of one atom of oxygen into the other donor
Systematic name: 1,3,7-trimethylurate,NADH:oxygen oxidoreductase (1,3,7-trimethyl-5-hydroxyisourate-forming)
Also called: tmuM (gene name)

Reaction
- 1,3,7-trimethylurate + NADH + H+ + O2 = 1,3,7-trimethyl-5-hydroxyisourate + NAD+ + H2O

Reactions in KEGG
- 1,3,7-Trimethyluric acid + NADH + H+ + Oxygen <=> 1,3,7-Trimethyl-5-hydroxyisourate + NAD+ + H2O (R11153)

Substrates
- 1,3,7-trimethylurate; NADH; H+; O2

Products
- 1,3,7-trimethyl-5-hydroxyisourate; NAD+; H2O

Pathways
- Caffeine metabolism (map00232)
- Microbial metabolism in diverse environments (map01120)

Comment
- The enzyme, characterized from the bacterium Pseudomonas sp. CBB1, is part of the bacterial C-8 oxidation-based caffeine degradation pathway. The product decomposes spontaneously to a racemic mixture of 3,6,8-trimethylallantoin. The enzyme shows no acitivity with urate. cf. EC 1.14.13.113, FAD-dependent urate hydroxylase.

Orthologs
- 1,3,7-trimethyluric acid 5-monooxygenase (tmuM, K00492)

History
- EC 1.14.13.212 created 2016

References
- Mohanty SK et al. Delineation of the caffeine C-8 oxidation pathway in Pseudomonas sp. strain CBB1 via characterization of a new trimethyluric acid monooxygenase and genes involved in trimethyluric acid metabolism. J Bacteriol 194:3872-82 (2012) PMID:22609920
- Summers RM et al. Genetic characterization of caffeine degradation by bacteria and its potential applications. Microb Biotechnol 8:369-78 (2015) PMID:25678373
